cholesteryl oleate (Homo sapiens): relations recorded in Recon X
Pathway Commons derived these pairs by rule from the database's reactions. Any PMIDs belong to those reactions, and may not test the pair.

cholesteryl oleate is produced from cholesterol [PMID 2760547, 7822296, 9242919].
cholesteryl oleate is used to produce cholesterol [PMID 8112342, 11230747]; oleic acid [PMID 8112342, 11230747].